# KDM6B
Type: protein
Organism: Homo sapiens
Identifier: O15054
Protein name: Lysine-specific demethylase 6B

Curated causal relations that act on it:
- 2-oxoglutarate(2-) (small molecule) up-regulates the activity of KDM6B by chemical activation.
  Evidence (PMID 29981745): Histone lysine demethylases (KDMs) are 2-oxoglutarate-dependent dioxygenases (2-OGDDs) that regulate gene expression by altering chromatin structure.  2-OG is a central intermediate of the Krebs cycle, where it is produced by isocitrate dehydrogenase (IDH) isoenzymes 2 and 3.
- EPAS1 (Endothelial PAS domain-containing protein 1) increases the expression of KDM6B by transcriptional regulation.
  Evidence (PMID 32938217; Homo sapiens): To this end, we confirm that KDM3A, KDM4B, KDM4C, KDM5B, KDM5C, and KDM62 are direct targets of HIF-1a while extent the list of known targets to KDM2A, KDM2B, KDM4D, KDM5A, and KDM6A. The results demonstrated that majority of the KDMs were similarly induced (KDM2A, KDM2B, KDM3A, KDM4B, KDM4C, KDM4D, KDM5A, KDM5B, KDM5C, KDM6B, and KDM7A) or repressed (KDM NO66 and KDM1A) by both HIF-1a and HIF-2a.
- HIF1A (Hypoxia-inducible factor 1-alpha) increases the expression of KDM6B by transcriptional regulation.
  Evidence (PMID 32938217; Homo sapiens): To this end, we confirm that KDM3A, KDM4B, KDM4C, KDM5B, KDM5C, and KDM62 are direct targets of HIF-1a while extent the list of known targets to KDM2A, KDM2B, KDM4D, KDM5A, and KDM6A. The results demonstrated that majority of the KDMs were similarly induced (KDM2A, KDM2B, KDM3A, KDM4B, KDM4C, KDM4D, KDM5A, KDM5B, KDM5C, KDM6B, and KDM7A) or repressed (KDM NO66 and KDM1A) by both HIF-1a and HIF-2a.
- STAT6 (Signal transducer and activator of transcription 6) increases the expression of KDM6B by transcriptional regulation (indirect).
  Evidence (PMID 19567879; Homo sapiens): We demonstrate that IL-4dependent Jmjd3 expression is mediated by STAT6, a major transcription factor of IL-4mediated signaling. After IL-4 stimulation, activated STAT6 is increased and binds to consensus sites at the Jmjd3 promoter.